Vamp8: innate immunity interactions
Curated in InnateDB. Organism: Mus musculus.

- Vamp8 interacts with Tal1 (physical association; Vamp8 dna). chromatin immunoprecipitation assay, hematopoietic progenitor cell, hematopoietic cell line, PMID 19346495